Automatic matches of the figure's words to Homo sapiens gene names (unchecked): LTB, BCR, LTBR, CD40, RELA, RELB

Caption: Canonical and non-canonical NF-κB signaling in humans. Activation of the canonical NF-κB pathway is triggered by a broad range of proinflammatory cytokines such as TNFα or IL-1, bacterial pattern recognition molecules such as LPS, or antigen stimulation. Non-canonical signaling is triggered by TNF family receptors and their ligands, resulting in activation of NIK kinase activity. Both pathways cumulate in the activation of IKK (IκB-kinases) which phosphorylate inhibitory IκB binding partners for their poly-ubiquitination and proteosomal degradation (canonical axis) or the processing of p100 into its active form (non-canonical axis). Resulting NF-κB dimers translocate to the nucleus. Depending on their assembly into activating hetero- or repressive homo-dimeric conformations, NF-κB signaling regulates the expression of hundreds of target genes. TNF(R), tumor necrosis factor (receptor); IL-1(R), interleukin-1 (receptor); LPS, lipopolysaccharide; BAFF(-R), B-cell activating factor (receptor); LTβ(R), lymphotoxin β (receptor); TLR, toll-like receptor; TCR/BCR, T-cell/B-cell receptor; NIK, NF-κB inducing kinase; NEMO, NF-κB essential modulator; IKK, IκB kinase; IκB, Inhibitor of NF-κB; NF-κB, nuclear factor kappa-light-chain-enhancer of activated B cells.
Paper: Human NF-κB1 Haploinsufficiency and Epstein–Barr Virus-Induced Disease—Molecular Mechanisms and Consequences. Birgit Hoeger, et al. Front Immunol. 2017;8:1978. PMC5778108, Figure 1
Pathway figure: Canonical and non-canonical NFKB signaling in humans
